fn1b (ZFIN:ZDB-GENE-030131-6545)
GO-CAM causal activity model. Organism: Danio rerio.

Annotated activities:
- fn1b acts causally upstream of or within atrioventricular valve morphogenesis [mutant phenotype: PMID 27221222]
- fn1b acts causally upstream of or within heart field specification [genetic interaction: PMID 23715551]
- fn1b acts causally upstream of or within somitogenesis [mutant phenotype: PMID 15809039]